CREM (cAMP responsive element modulator)
Signalling relations curated in SPIKE. Organism: Homo sapiens.

Interacts with: NFIL3 (IP) [PMID 16189514]; KCNIP3 (IP) [PMID 16189514]; TBP (IP) [PMID 16713569]; CREB3L3 (IP) [PMID 16713569]; FHL5 (IP) [PMID 16713569]; CREB3L1 (IP) [PMID 16189514]; CDC34 (IP) [PMID 16189514]; CREB1 (IP) [PMID 16189514]